Complex: Muscle cell-specific SWI/SNF ATP-dependent chromatin remodeling complex, ACTL6A-ARID1B-SMARCA2 variant
Organism: Homo sapiens
Complex Portal accession: CPX-1223
Also called: muscle cell-specific SWI/SNF ATP-dependent chromatin remodelling complex; muscle cell-specific mammalian SWI/SNF complex; muscle cell-specific SWI/SNF ATP-dependent chromatin remodeling complex; muscle cell-specific BAF ATP-dependent chromatin remodelling complex; muscle cell-specific Brahma complex; muscle cell-specific SWI/SNF complex; muscle cell-specific SWItch/Sucrose Non-Fermentable complex; muscle cell-specific BAF complex; muscle cell-specific BRG1-associated factors complex; muscle cell-specific BRM-associated factors complex; muscle cell-specific mSWI/SNF complex

An ATP-dependent chromatin remodeling complex which is recruited to promoters and enhancers of target genes in muscle cells and alters chromatin structure. The precise process is undefined but the complex appears to reduce the superhelicity of the promoter region DNA around nucleosomes and may produce short DNA loops that are detached from the the nucleosomes, enabling access to the promoter region for a range of transcription factors and the pre-initiation complex (PIC). The complex also plays a role in double-strand break and nucleotide excision repair mechanisms and in the decatenation of newly replicated sister chromatids, a requirement for proper chromosome segregation during mitosis. Also targeted to chromatin by phosphatidylinositol-4,5-bisphosphate which promotes the complex binding to actin filaments. The complex additionally interacts with a range of nuclear receptors and the vitamin D receptor (VDR, P11473) via SMARCD subunits. SWI/SNF complexes containing DPF3 are specific to muscle cells where they play an essential role in the development of heart and skeletal muscle cells. Also found in brown adipocytes where they regulate gene-expression of brown fat-selective genes. Acts as transcriptional repressor of neuronal genes in non-neuronal cells by interacting with the REST repressor complex and histone deacetylases (HDACs). In this variant of the complex transcriptional activation is probably driven by the presence of the ARID1B subunit. Removes Polycomb repressive complex 1 and 2 (PRC1 & PRC2) resulting in promoter activation via deubiquitination of H2AK119 and demethylation of H3K27. Activates, among others, transcription of oestrogen-responsive genes, glucocorticoid receptor-dependent genes and genes activating the Notch-signalling pathway. The SWI/SNF complexes have been reported as consisting of 8 to 14 subunits. It is likely that the two ATPases, SMARCA2/BRM (this complex) and SMARCA4/BRG1 (CPX-1224) do not co-occur in the same complex. SMARCD1 (BAF60A) and SMARCD2 (BAF60B) also may not co-occur. The following proteins may be associated with SWI/SNF (BAF) complex variants, with one or more from each family present in any given complex: DPF2/BAF45D (Q92785), BRD9 (Q9H8M2), SS18 (Q15532), BCL11A (Q9H165), BCL11B (Q9C0K0), BCL7A (Q4VC05), BCL7B (Q9BQE9), BCL7C (Q8WUZ0). Mutations in several subunits affect tissue and developmental processes such as nervous system and cardiac development and maintenance of pluripotency resulting in tumorigenesis or the development of intellectual disorders.

Properties: MW approximately 2 MDa. May contain 2 instances of each subunit as calculated total MW for all subunits is approximately 1 MDa. While the complex is recruited to chromatin by lineage-specific transcription factors it also binds directly to the DNA via several of its subunits, such as ARID1B, SMARCB1 and SMARCE1. SMARCE1 also has DNA binding-bending activity. DPF3 specifically binds acetylated histones 3 and 4: H3K14ac, H3K9ac, H4K5ac, h4K8ac, H4K12ac and H4K16ac.

Gene Ontology: regulation of G1/S transition of mitotic cell cycle (GO:2000045); positive regulation of double-strand break repair (GO:2000781); regulation of nucleotide-excision repair (GO:2000819); brahma complex (GO:0035060); chromatin remodeling (GO:0006338); double-stranded DNA binding (GO:0003690); ATPase activity (GO:0016887); chromatin (GO:0000785); regulation of mitotic metaphase/anaphase transition (GO:0030071); ATP binding (GO:0005524); DNA binding, bending (GO:0008301); phosphatidylinositol-4,5-bisphosphate binding (GO:0005546); positive regulation of cell differentiation (GO:0045597); regulation of transcription from RNA polymerase II promoter (GO:0006357); regulation of G0 to G1 transition (GO:0070316); positive regulation of myoblast differentiation (GO:0045663); ATPase-dependent chromatin remodeler activity (GO:0140658)

Components:
ACTL6A (Actin-like protein 6A, UniProt O96019)
SMARCA2 (SWI/SNF-related matrix-associated actin-dependent regulator of chromatin subfamily A member 2, UniProt P51531)
ACTB (Actin, cytoplasmic 1, UniProt P60709)
SMARCB1 (SWI/SNF-related matrix-associated actin-dependent regulator of chromatin subfamily B member 1, UniProt Q12824)
SMARCD3 (SWI/SNF-related matrix-associated actin-dependent regulator of chromatin subfamily D member 3, UniProt Q6STE5)
ARID1B (AT-rich interactive domain-containing protein 1B, UniProt Q8NFD5)
SMARCC2 (SWI/SNF complex subunit SMARCC2, UniProt Q8TAQ2)
DPF3 (Zinc finger protein DPF3, UniProt Q92784)
SMARCC1 (SWI/SNF complex subunit SMARCC1, UniProt Q92922)
SMARCD2 (SWI/SNF-related matrix-associated actin-dependent regulator of chromatin subfamily D member 2, UniProt Q92925)
SMARCE1 (SWI/SNF-related matrix-associated actin-dependent regulator of chromatin subfamily E member 1, UniProt Q969G3)
SMARCD1 (SWI/SNF-related matrix-associated actin-dependent regulator of chromatin subfamily D member 1, UniProt Q96GM5)

Disease: Coffin-Siris syndrome (CSS) [MONDO:0015452]: a rare congenital multi-systemic genetic disorder characterized by aplasia or hypoplasia of the distal phalanx or nail of the fifth digit, developmental delay, intellectual disability, coarse facial features, and other variable clinical manifestations.; Intellectual disability-sparse hair-brachydactyly syndrome [MONDO:0011053]: a very rare condition of unknown etiology consisting of short stature, hypotrichosis, brachydactyly with cone-shaped epiphyses, epilepsy and severe mental delay. After the initial delineation of this syndrome by Nicolaides and Baraitser in 1993, only five more patients were published in the literature up to now.; Cancer [MONDO:0004992]: a variety of mutations in several subunits can cause a wide range of cancers. Mutations in the BGM homologue BRG1 (P51532) are particularly linked to tumorigenesis.
EC: 3.6.4
PDB structures: 5gjk
Evidence: biological system reconstruction evidence based on inference from background scientific knowledge used in manual assertion (ECO:0005547)
References: PMID 11790558, PMID 18809673, PMID 23644491, PMID 11073988, PMID 9843504, PMID 28408647, PMID 10884406, PMID 9845365, PMID 12620226, PMID 28695822